A biosynthetic gene cluster
Organism: Cupriavidus necator H16 (NCBI taxon 381666)
Biosynthetic class: NRPS, Type I (release by hydrolysis)
Locus: AM260480.1, positions 1886949-1923310. Evidence linking the locus to the compound: Knock-out studies; Enzymatic assays; Heterologous expression
Annotation: completeness complete, quality questionable.

Genes, in cluster order
cucQ (H16_B1676, CAJ96461.1; 113 aa, - strand): hypothetical membrane spanning protein. role: transport
cucP (H16_B1677, CAJ96462.1; 543 aa, - strand): iron regulated protein. role: transport
cucO (H16_B1678, CAJ96463.1; 122 aa, - strand): hypothetical protein. role: transport
cucN (H16_B1679, CAJ96464.1; 760 aa, - strand): outer membrane receptor, TonB dependent. role: transport
cucM (H16_B1680, CAJ96465.1; 466 aa, - strand): ornithine N-monooxygenase. role: tailoring; domains Orn_monoox; EC 1.13.12.-
cucL (H16_B1681, CAJ96466.1; 366 aa, - strand): N-acyltransferase. role: tailoring
cucK (H16_B1682, CAJ96467.1; 560 aa, - strand): ABC-type transporter, ATPase and permease components: Pep3E family. role: transport; EC 3.6.3.-
cucJ (H16_B1683, CAJ96468.1; 1075 aa, - strand): non-ribosomal peptide synthetase. role: scaffold biosynthesis; domain order Condensation_LCL - AMP-binding - PCP
cucI (H16_B1684, CAJ96469.1; 251 aa, + strand): putative iron transport-related membrane protein. role: transport
cucH (H16_B1685, CAJ96470.1; 2008 aa, - strand): non-ribosomal peptide synthetase. role: scaffold biosynthesis (shown by knock-out); domain order Condensation_LCL - AMP-binding - PCP - Epimerization - TIGR01720 - Condensation_DCL
cucG (H16_B1686, CAJ96471.1; 1031 aa, - strand): non-ribosomal peptide synthetase. role: scaffold biosynthesis (shown by activity assay); domain order Condensation_LCL - AMP-binding - PCP
cucF (H16_B1687, CAJ96472.1; 3094 aa, - strand): non-ribosomal peptide synthetase. role: scaffold biosynthesis; domain order Condensation_LCL - AMP-binding - PCP - PCP - Condensation_DCL - AMP-binding - PCP - Condensation_LCL - TauD
cucE (H16_B1688, CAJ96473.1; 353 aa, - strand): pyoverdine biosynthesis regulatory gene. role: tailoring; domain order TauD
cucD (H16_B1689, CAJ96474.1; 68 aa, + strand): MbtH-like protein. role: activation / processing
cucC (H16_B1690, CAJ96475.1; 272 aa, + strand): thioesterase. role: activation / processing; domain order Thioesterase; EC 3.1.2.-
cucB (H16_B1691, CAJ96476.1; 277 aa, + strand): phosphopantetheinyltransferase family protein. role: activation / processing; domain order ACPS; EC 3.1.2.-
cucA (H16_B1692, CAJ96477.1; 474 aa, + strand): aminotransferase. role: tailoring; domain order Aminotran_3; EC 2.6.1.-

Assembly line
Module 1 on cucF (NRPS type1): condensation (LCL) - adenylation selecting aspartic acid [Structure-based inference] - oxidase
Module 2 on cucF (NRPS type1): condensation (LCL) - adenylation selecting 2,4-diaminobutyric acid [Structure-based inference] - oxidase
Module 3 on cucG (NRPS type1): condensation (LCL) - adenylation selecting aspartic acid [Activity assay]
Module 4 on cucJ (NRPS type1): condensation (LCL) - adenylation selecting glycine [Sequence-based prediction]
Module 5 on cucH (NRPS type1): condensation (LCL) - adenylation selecting N5-hydroxyornithine [Sequence-based prediction]

References: PMID 22381697

This cluster makes cupriachelin (MIBiG BGC0000330).

Compounds
cupriachelin: C33H57N7O16, 807.3862 Da; SMILES CCCCCCCCCC(=O)N[C@@H]([C@H](O)C(O)=O)C(=O)N[C@@H](CCN)C(=O)N[C@@H]([C@H](O)C(O)=O)C(=O)NCC(=O)N[C@@H](CCCN(O)C(=O)C[C@H](C)O)C(O)=O; bioactivity: antibacterial, siderophore; database ids npatlas:NPA010214